glp-1
Organism: Caenorhabditis elegans
Protein name: Protein glp-1

Ligands in cell-cell communication lists:
- apx-1 (Anterior pharynx in excess protein 1): listed by Armingol 2022; Notch signaling; membrane-bound; DLL to Notch; literature supported
- arg-1: listed by Armingol 2022; Notch signaling; membrane-bound; DLL to Notch; literature supported
- dsl-1 (Delta-like protein dsl-1): listed by Armingol 2022; Notch signaling; membrane-bound; DLL to Notch; literature supported
- dsl-2: listed by Armingol 2022; Notch signaling; membrane-bound; DLL to Notch; literature supported
- dsl-3: listed by Armingol 2022; Notch signaling; membrane-bound; DLL to Notch; literature supported
- dsl-4: listed by Armingol 2022; Notch signaling; membrane-bound; DLL to Notch; literature supported
- dsl-5: listed by Armingol 2022; Notch signaling; membrane-bound; DLL to Notch; literature supported
- dsl-6: listed by Armingol 2022; Notch signaling; membrane-bound; DLL to Notch; literature supported
- dsl-7: listed by Armingol 2022; Notch signaling; membrane-bound; DLL to Notch; literature supported
- lag-2 (Protein lag-2): listed by Armingol 2022; Notch signaling; membrane-bound; DLL to Notch; literature supported
- sup-17 (Disintegrin and metalloproteinase domain-containing protein 10 homolog): listed by Armingol 2022; Notch signaling; membrane-bound; ADAM (facilitates lin-12 signaling) to Notch; literature supported